EC 2.3.1.75: long-chain-alcohol O-fatty-acyltransferase (BRENDA) (part 3 of 4)
Reaction: acyl-CoA + a long-chain alcohol = CoA + a long-chain ester

Protein in Acinetobacter baylyi: studied in [Kalscheuer 2006, Barney 2012]; i.e. Acinetobacter calcoaceticus, strain ADP1 [Waeltermann 2007]; gene atfA [Stöveken 2009]; atfA (Q8GGG1) [Barney 2013, Yu 2018]
Reaction and mechanism in Acinetobacter baylyi: acyl-CoA + a long-chain alcohol = CoA + a long-chain ester (reaction mechanism) [Waeltermann 2007]
Natural substrates and products in Acinetobacter baylyi: key enzyme in the biosynthesis of neutral lipid storage compounds, triacylglycerols and wax esters, overview [Waeltermann 2007]; acyl-CoA + a long-chain alcohol -> CoA + a long-chain ester [Yu 2018]
Substrates and products in Acinetobacter baylyi: acyl-CoA + long-chain diacylglycerol -> CoA + long-chain triacylglycerol [Waeltermann 2007]; acyl-CoA + long-chain fatty alcohol -> CoA + long-chain fatty ester [Waeltermann 2007]; a bifunctional enzyme also catalyzing the reaction of EC 2.3.1.20 [Waeltermann 2007]; palmitoyl-CoA + long-chain fatty alcohol -> CoA + long-chain palmitoyl ester [Waeltermann 2007]; WS/DGAT is a very unspecific enzyme and accepts a wide variety of hydrophobic substrates, although also several compounds, e.g. hydroxylamine, sugars, and astaxanthine, do not serve as substrates, substrate specificity, overview. The highly conserved HHXXXDG motif is located at the enzyme's active site, it possesses two histidine residues that are essential for catalysis [Stöveken 2009]; palmitoyl-CoA + 1,2-dipalmitin -> ? [Stöveken 2009]; palmitoyl-CoA + 1-hexadecanol -> ? [Stöveken 2009]; dodecanol + palmitoyl-CoA -> dodecanyl palmitate + CoA (best substrate) [Barney 2012]; hexadecanol + palmitoyl-CoA -> hexadecanyl palmitate + CoA [Barney 2012]; the order of addition, i.e.the substrate that the protein is incubated with during the first minute while the background absorbance is measured, has a significant impact on the rate of reaction. No substrate: hexanol [Barney 2012]; tetradecanol + palmitoyl-CoA -> tetradecanyl palmitate + CoA [Barney 2012]; undecanol + palmitoyl-CoA -> undecanyl palmitate + CoA [Barney 2012]; dodecan-1-ol + palmitoyl-CoA -> CoA + dodecanyl palmitate [Barney 2013]; hexadecan-1-ol + palmitoyl-CoA -> CoA + hexadecyl palmitate [Barney 2013]; nonan-1-ol + palmitoyl-CoA -> CoA + nonyl palmitate [Barney 2013]; the enzyme has high preference for C18 substrates [Yu 2018]
Specific activity in Acinetobacter baylyi: 0.275 µmol/min/mg (purified His-tagged recombinant enzyme, with palmitoyl-CoA) [Waeltermann 2007]; 0.00000005 µmol/min/mg (recombinant mutant H133L) [Stöveken 2009]; 0.0000005 µmol/min/mg (recombinant mutant H132L) [Stöveken 2009]; 0.0000414 µmol/min/mg (recombinant mutant D137A) [Stöveken 2009]; 0.0000464 µmol/min/mg (recombinant wild-type enzyme) [Stöveken 2009]; 0.0000517 µmol/min/mg (recombinant mutant G138A) [Stöveken 2009]; 0.08 µmol/min/mg (substrate hexadecanol, pH 7.0, 22°C) [Barney 2012]; 0.84 µmol/min/mg (substrate dodecanol, pH 7.0, 22°C) [Barney 2012]; 70 µmol/min/mg (substrate hexadecan-1-ol, wild-type, pH not specified in the publication, temperature not specified in the publication) [Barney 2013]; 80 µmol/min/mg (substrate hexadecan-1-ol, mutant G355I, pH not specified in the publication, temperature not specified in the publication) [Barney 2013]; 140 µmol/min/mg (substrate nonan-1-ol, wild-type, pH not specified in the publication, temperature not specified in the publication) [Barney 2013]; 360 µmol/min/mg (substrate nonan-1-ol, mutant G355I, pH not specified in the publication, temperature not specified in the publication) [Barney 2013]; 960 µmol/min/mg (substrate dodecan-1-ol, wild-type, pH not specified in the publication, temperature not specified in the publication) [Barney 2013]; 1700 µmol/min/mg (substrate dodecan-1-ol, mutant G355I, pH not specified in the publication, temperature not specified in the publication) [Barney 2013]
Localisation in Acinetobacter baylyi: lipid body [Waeltermann 2007]; membrane [Waeltermann 2007]; the enzyme exhibits a very specific adsorption pattern to artificial phospholipid membranes [Waeltermann 2007]; plasma membrane (the enzyme is located mainly on the membrane's cytosolic site and on the surface of intracellular wax ester inclusions, it possesses one putative predicted membrane-spanning region in hydrophobicity analysis) [Waeltermann 2007]
Variants in Acinetobacter baylyi: establishment of heterologous wax ester biosynthesis in a recombinant Escherichia coli strain by coexpression of a fatty alcohol-producing bifunctional acyl-coenzyme A reductase from the jojoba plant, Simmondsia chinensis, and a bacterial wax ester synthase from Acinetobacter baylyi strain ADP1, catalyzing the esterification of fatty alcohols and coenzyme A thioesters of fatty acids, succesful production of jojoba oil-like wax esters, such as palmityl oleate, palmityl palmitoleate, and oleyl oleate, in presence of oleate, but also of fatty acid butyl esters, overview [Kalscheuer 2006]; construction of knockout mutants by transposon mutagenesis [Waeltermann 2007]; D137A (the mutant shows slightly reduced activity compared to the wild-type enzyme) [Stöveken 2009]; G138A (the mutant shows slightly reduced activity compared to the wild-type enzyme) [Stöveken 2009]; H132L (the replacement of His132 leads to reduced enzyme activity) [Stöveken 2009]; H132L/H133L (inactive mutant) [Stöveken 2009]; H133L (the replacement of His133 leads to highly reduced enzyme activity) [Stöveken 2009]; G355I (mutation improves the rate of reaction) [Barney 2013]
Subunits in Acinetobacter baylyi: the enzyme contains the highly conserved HHXXXDG motif, amino acids 133-138, which may be involved in fatty acyl-CoA binding or catalytically participate in the acyltransferase reaction [Waeltermann 2007]
pH optimum in Acinetobacter baylyi: 7.4 (assay at) [Stöveken 2009]
Temperature optimum in Acinetobacter baylyi: 35 °C (assay at) [Stöveken 2009]
Cloning in Acinetobacter baylyi: functional expression in Escherichia coli strain BL21(DE3) [Kalscheuer 2006]; gene atfA, DNA and amino acid sequence determination and analysis, WS/DGAT family sequence comparisons and phylogenetic relationships, overview, expression in Escherichia coli as untagged or C-terminally His6-tagged enzyme [Waeltermann 2007]; gene atfA, expression of wild-type and mutant enzymes in Escherichia coli strain Rosetta(DE3) [Stöveken 2009]; expression in Escherichia coli [Barney 2012]; expressed in Arabidopsis thaliana fad2 fae1 double mutant [Yu 2018]
Purification in Acinetobacter baylyi: recombinant enzyme from Escherichia coli by cation exchange chromatography, hydrophobic interaction chromatography and subsequent anion exchange chromatography or by means of a C-terminal His6 tag [Waeltermann 2007]; recombinant wild-type and mutant enzymes from Escherichia coli by cation exchange and hydrophobic interaction chromatography, followed by anion exchange chromatography [Stöveken 2009]
Application in Acinetobacter baylyi: analysis (development of an enzymic assay by indirect measurement of fatty alcohol and fatty acyl-CoA esterification catalyzed by the WS/DGAT enzyme using the coupled reaction of 5,5'-dithiobis(2-nitrobenzoic acid) with free CoA liberated during the esterification reaction) [Barney 2012]; synthesis (the enzyme can be used for oleyl oleate production in plant seed oil) [Yu 2018]
Names used in Acinetobacter baylyi: wax ester synthase [Kalscheuer 2006]; AtfA [Waeltermann 2007]; cf. EC 2.3.1.20, the enzyme belongs to the WS/DGAT family [Waeltermann 2007]; WE synthases/acyl-CoA:diacylglycerol acyltransferase [Waeltermann 2007]; WS/DGAT [Waeltermann 2007, Stöveken 2009]; ATF [Stöveken 2009]; wax ester synthase/acyl-CoA:diacylglycerol acyltransferase [Stöveken 2009]; wax synthase [Yu 2018]; WSD1 [Yu 2018]

Protein in Mus musculus: Awat2 (Q6E1M8) [Cheng 2004, Miklaszewska 2013, Kawelke 2015, Arne 2017, Widjaja-Adhi 2022]; studied in [Yen 2005b]; Awat1 (A2ADU9), Awat2 (Q6E1M8) (Awat1 (A2ADU9): isozyme AWAT1; Awat2 (Q6E1M8): isozyme AWAT2) [Holmes 2010]
Natural substrates and products in Mus musculus: 1,2-hexadecandiol + palmitoyl-CoA -> ? [Yen 2005b]; 1-hexadecanol + palmitoyl-CoA -> CoA + hexadecylpalmitate [Yen 2005b]; acyl-CoA + a long-chain alcohol -> CoA + a long-chain ester [Arne 2017, Widjaja-Adhi 2022]
Substrates and products in Mus musculus: prefers monounsaturated and polyunsaturated C18:1 and C18:2 fatty alcohols over C18:0, and prefers 20:1 fatty alcohol over C20:0. Enzyme prefers shorter chain fatty acyl-CoA substrates and does not discriminate between monounsaturated and polyunsaturated fatty acyl CoA substrates. Enzyme also uses 10, 15, and 20 carbon isoprenoid alcohols [Cheng 2004]; DGAT1 is catalyzing the reactions of the monoacylglycerol transferase, EC 2.3.1.22, of the diacylglycerol transferase, EC 2.3.1.20, of the wax synthase, EC 2.3.1.75, and of the acyl-CoA:retinol acyltransferase, EC 2.3.1.76, DGAT2 catalyzes the wax ester synthase reaction, overview [Yen 2005b]; lauryl-CoA + tetradecanol -> tetradecanyl laurate + CoA [Miklaszewska 2013]; the highest activity is observed for 14:0-CoA, 12:0-CoA, and 16:0-CoA in combination with medium chain alcohols (up to 5.2, 3.4, and 3.3 nmol wax esters/min/mg microsomal protein, respectively). Unsaturated alcohols longer than 18C are better utilized by the enzyme in comparison to the saturated ones. Combinations of all tested alcohols with 20:0-CoA, 22:1-CoA, or ricinoleoyl-CoA are poorly utilized by the enzyme, and conjugated acyl-CoAs are not utilized at all [Miklaszewska 2013]; myristoyl-CoA + dodecan-1-ol -> dodecan-1-yl myristate + CoA [Miklaszewska 2013]; palmitoyl-CoA + hexadecanol -> hexadecanyl palmitate + CoA [Miklaszewska 2013]; myristoyl-CoA + 11-cis-retinol -> 11-cis-retinyl myristate + CoA (preferred substrate) [Arne 2017]; myristoyl-CoA + 13-cis-retinol -> 13-cis-retinyl myristate + CoA [Arne 2017]; myristoyl-CoA + 9-cis-retinol -> 9-cis-retinyl myristate + CoA [Arne 2017]; myristoyl-CoA + all-trans-retinol -> all-trans-retinyl myristate + CoA [Arne 2017]; myristoyl-CoA + tetradecanol -> tetradecanyl myristate + CoA [Arne 2017]; myristoyl-CoA + 11-cis-retinal -> 11-cis-retinyl myristate + CoA [Widjaja-Adhi 2022]; myristoyl-CoA + all-trans-retinal -> all-trans-retinyl myristate + CoA [Widjaja-Adhi 2022]
Inhibitors (-) in Mus musculus: 11-cis-retinyl acetate (the presence of 11-cis-retinyl acetate leads to reduction in esterification of 9-cis-retinol) [Arne 2017]; 11-cis-retinyl laurate (the presence of 11-cis-retinyl laurate leads to reduction in esterification of 9-cis-retinol) [Arne 2017]; 11-cis-retinyl palmitate (the presence of 0.01 mM 11-cis-retinyl palmitate significantly reduces the amount of 9-cis-retinyl ester produced by the enzyme. 11-cis-retinyl palmitate also inhibits13-cis- and all-trans-retinol esterification, but has no effect on formation of 11-cis-retinyl myristate) [Arne 2017]
Ki in Mus musculus: 0.0042-0.0045 mM for 11-cis-retinyl palmitate (at pH 7.0 and 37°C) [Arne 2017]
KM in Mus musculus: 0.02359 mM for all-trans-retinol (at pH 7.0 and 37°C) [Arne 2017]; 0.02376 mM for 9-cis-retinol (at pH 7.0 and 37°C) [Arne 2017]; 0.02622 mM for 11-cis-retinol (at pH 7.0 and 37°C) [Arne 2017]; 0.03518 mM for 13-cis-retinol (at pH 7.0 and 37°C) [Arne 2017]; 0.04898 mM for Tetradecanol (at pH 7.0 and 37°C) [Arne 2017]
Function in Mus musculus: malfunction (the global absence of AWAT2 enzymatic activity does not affect gross retinal morphology or the rate of visual chromophore regeneration by the canonical retinal pigment epithelium-specific 65 kDa protein-dependent visual cycle. There are reduced maximal rod and cone dark-adapted responses in enzyme-deficient mice compared to control mice. While rod dark adaptation is not affected by the lack of enzyme, M-cone dark adaptation both in isolated retina and in vivo is significantly suppressed) [Widjaja-Adhi 2022]; physiological function (the enzyme is not required for the normal operation of the canonical visual cycle, but it is a functional component of the cone-specific visual chromophore regenerative pathway) [Widjaja-Adhi 2022]
Localisation in Mus musculus: endoplasmic reticulum (membrane of endoplasmic reticulum) [Cheng 2004]; membrane [Yen 2005b, Arne 2017]
Source tissue in Mus musculus: eyelid [Cheng 2004]; preputial gland [Cheng 2004]; liver [Yen 2005b]; eye [Arne 2017]; Mueller cell [Widjaja-Adhi 2022]; retina [Widjaja-Adhi 2022]; retinal pigment epithelium [Widjaja-Adhi 2022]
Variants in Mus musculus: the wax diester synthase activity of DGAT1 helps to explain the deficiency of type II wax diesters in the fur lipids of Dgat-/- mice [Yen 2005b]; domain swap experiment between the mouse acyl-CoA:wax alcohol acyltransferase (AWAT2) and the homologous mouse acyl-CoA:diacylglycerol O-acyltransferase 2 (DGAT2). Te substrate specificity of AWAT2 is partially determined by two predicted transmembrane domains near the amino terminus of AWAT2. Upon exchange of the two domains for the respective part of DGAT2, the resulting chimeric enzyme is capable of incorporating up to 20% of very long acyl chains in the wax esters upon expression in Saccharomyces cerevisiae. The amount of very long acyl chains in wax esters synthesized by wild type AWAT2 is negligible. The effect is due to a single amino acid exchange within one of the predicted membrane domains, the AWAT2 N36R [Kawelke 2015]; N36R (mutant enzyme is capable of synthesizing very long chain fatty acyl-harboring wax esters) [Kawelke 2015]
Subunits in Mus musculus: x * 37573, AWAT1, sequence calculation [Holmes 2010]; x * 38145, AWAT2, sequence calculation [Holmes 2010]; predicted secondary and transmembrane structures of isozyme AWAT1, overview [Holmes 2010]; predicted secondary and transmembrane structures of isozyme AWAT2, overview [Holmes 2010]; x * 35000, SDS-PAGE [Arne 2017]
Molecular weight in Mus musculus: 37573 Da (x * 37573, AWAT1, sequence calculation) [Holmes 2010]; 38145 Da (x * 38145, AWAT2, sequence calculation) [Holmes 2010]
pI in Mus musculus: 8.9 (AWAT1, sequence calculation) [Holmes 2010]; 9.5 (AWAT2, sequence calculation) [Holmes 2010]
Cloning in Mus musculus: isozyme AWAT1, DNA and amino acid sequence determination and analysis, sequence comparisons and phylogenetic analysis [Holmes 2010]; isozyme AWAT2, DNA and amino acid sequence determination and analysis, sequence comparisons and phylogenetic analysis [Holmes 2010]; expression in Saccharomyces cerevisiae [Miklaszewska 2013]; expressed in Saccharomyces cerevisiae [Arne 2017]
Purification in Mus musculus: glutathione-Sepharose column chromatography and Superdex S200 gel filtration [Arne 2017]
Names used in Mus musculus: acyl CoA:long-chain fatty alcohol O-acyltransferase [Yen 2005b]; cf. EC 2.3.1.20 [Yen 2005b]; wax monoester synthase [Yen 2005b]; wax synthase [Yen 2005b]; acyl CoA wax alcohol acyltransferase 1 [Holmes 2010]; acyl CoA wax alcohol acyltransferase 2 [Holmes 2010]; AWAT1 [Holmes 2010]; AWAT2 [Holmes 2010, Kawelke 2015, Arne 2017, Widjaja-Adhi 2022]; the enzyme belongs to the AGAT superfamily [Holmes 2010]; acyl-CoA wax alcohol acyltransferase 2 [Arne 2017, Widjaja-Adhi 2022]; MFAT [Arne 2017, Widjaja-Adhi 2022]; multifunctional O-acyltransferase [Arne 2017, Widjaja-Adhi 2022]; acyl-CoA:wax alcohol acyltransferase 2 [Widjaja-Adhi 2022]

Protein in Acinetobacter baylyi ADP1: atfA (Q8GGG1) (bifunctional wax ester synthase/acyl coenzyme A:diacylglycerol acyltransferase, EC 2.3.1.75 and EC 2.3.1.20 resp., expression in Escherichia coli and Saccharomyces cerevisiae) [Kalscheuer 2004]; atfA (Q8GGG1) (bifunctional wax ester synthase/acyl coenzyme A:diacylglycerol acyltransferase, EC 2.3.1.75 and EC 2.3.1.20 resp., expression in Escherichia coli with His-tag) [Uthoff 2005]; atfA (Q8GGG1) (bifunctional wax ester synthase/acyl coenzyme A:diacylglycerol acyltransferase, EC 2.3.1.75 and EC 2.3.1.20 resp., enzyme also has acyl-CoA:monoacylglycerol acyltransferase activity, expression in Escherichia coli) [Stoveken 2005]; atfA (Q8GGG1) (bifunctional wax ester synthase/acyl coenzyme A:diacylglycerol acyltransferase, EC 2.3.1.75 and EC 2.3.1.20 resp.) [Kalscheuer 2003]; atfA (Q8GGG1) (bifunctional protein) [Waeltermann 2007]
Substrates and products in Acinetobacter baylyi ADP1: palmitoyl-CoA + butanol -> butyl palmitate + CoA (50% of the rate with decanol) [Kalscheuer 2004]; palmitoyl-CoA + decanol -> decyl palmitate + CoA (best substrate) [Kalscheuer 2004]; palmitoyl-CoA + ethanol -> ethyl palmitate + CoA (24% of the rate with decanol) [Kalscheuer 2004]; palmitoyl-CoA + hexadecanol -> hexadecyl palmitate + CoA (79% of the rate with decanol) [Kalscheuer 2004]; palmitoyl-CoA + hexanol -> hexyl palmitate + CoA (87% of the rate with decanol) [Kalscheuer 2004]; palmitoyl-CoA + isoamyl alcohol -> isoamyl palmitate + CoA (57% of the rate with decanol) [Kalscheuer 2004]; palmitoyl-CoA + octanol -> octyl palmitate + CoA (79% of the rate with decanol) [Kalscheuer 2004]; 1,8-octanedithiol + palmitoyl-CoA -> 1-S-monopalmitoyloctanedithiol + CoA (59.3% the rate of hexadecanol, plus minor amounts of 1,8-dipalmitoyloctanedithiol) [Uthoff 2005]; 1-hexadecanethiol + palmitoyl-CoA -> palmitic acid hexadecane thio ester + CoA (10.4% the rate of hexanol) [Uthoff 2005]; 1-hexanol + palmitoyl-CoA -> hexyl palmitate + CoA [Uthoff 2005]; 1-S-monopalmitoyloctanedithiol + palmitoyl-CoA -> 1,8-dipalmitoyloctanedithiol + CoA (13.4% the rate of hexanol) [Uthoff 2005]; 1-decanol + palmitoyl-CoA -> decyl palmitate + CoA (48% the rate of hexacedanol) [Stoveken 2005]; 2-cyclohexylethanol + palmitoyl-CoA -> 2-cyclohexylethyl palmitate + CoA (44.8% the rate of hexacedanol) [Stoveken 2005]; 2-decanol + palmitoyl-CoA -> dec-2-yl palmitate + CoA (38.8% the rate of hexacedanol) [Stoveken 2005]; 4-decanol + palmitoyl-CoA -> 4-decyl palmitate + CoA (15.6% the rate of hexacedanol) [Stoveken 2005]; cyclododecanol + palmitoyl-CoA -> cyclododecyl palmitate + CoA (79.7% the rate of hexacedanol) [Stoveken 2005]; cyclohexandiol + palmitoyl-CoA -> ? + CoA (4.1% the rate of hexacedanol) [Stoveken 2005]; cyclohexanol + palmitoyl-CoA -> cyclohexyl palmitate + CoA (32% the rate of hexacedanol) [Stoveken 2005]; cyclohexanone oxime + palmitoyl-CoA -> ? + CoA (5.2% the rate of hexacedanol) [Stoveken 2005]; hexadecanol + palmitoyl-CoA -> hexadecyl palmitate + CoA [Stoveken 2005, Kalscheuer 2003]; no substrate: resorcinol [Stoveken 2005]; phenol + palmitoyl-CoA -> phenyl palmitate + CoA (4.1% the rate of hexacedanol) [Stoveken 2005]; phenylethanol + palmitoyl-CoA -> phenylethyl palmitate + CoA (99% the rate of hexacedanol) [Stoveken 2005]
Activators (+) in Acinetobacter baylyi ADP1: ammonium sulfate (45 mM, 10% increase in activtiy) [Stoveken 2005]
Inhibitors (-) in Acinetobacter baylyi ADP1: CaCl2 (5 mM, 30% inhibition) [Stoveken 2005]; MgCl2 (5 mM, 17% inhibition) [Stoveken 2005]; MnCl2 (5 mM, 30% inhibition) [Stoveken 2005]
KM in Acinetobacter baylyi ADP1: 0.029 mM for palmitoyl-CoA (pH 7.4, 35°C) [Stoveken 2005]; 0.0156 mM for palmitoyl-CoA (pH 7.4, 35°C) [Kalscheuer 2003]
Specific activity in Acinetobacter baylyi ADP1: 0.1652 µmol/min/mg (35°C, pH 7.4) [Uthoff 2005]; 2 µmol/min/mg (pH 7.4, 35°C) [Stoveken 2005]; 0.2128 µmol/min/mg (pH 7.4, 35°C) [Kalscheuer 2003]
Localisation in Acinetobacter baylyi ADP1: soluble [Uthoff 2005]; cytoplasm (partially) [Stoveken 2005]; lipid droplet [Stoveken 2005]; membrane (cytoplasm membrane) [Stoveken 2005]; membrane [Waeltermann 2007]
Subunits in Acinetobacter baylyi ADP1: dimer (2 * 53000, SDS-PAGE) [Stoveken 2005]; x * 51800, deduced from gene sequence [Kalscheuer 2003]; x * 51800, calculated from sequence [Waeltermann 2007]
Molecular weight in Acinetobacter baylyi ADP1: 53000 Da (2 * 53000, SDS-PAGE) [Stoveken 2005]; 94100 Da (gel filtration) [Stoveken 2005]; 51800 Da (x * 51800, deduced from gene sequence) [Kalscheuer 2003]; 51800 Da (x * 51800, calculated from sequence) [Waeltermann 2007]
pH optimum in Acinetobacter baylyi ADP1: 8 (phosphate buffer) [Stoveken 2005]
Temperature range in Acinetobacter baylyi ADP1: 40-45 °C [Stoveken 2005]; 65 °C (no activity above) [Stoveken 2005]
pI in Acinetobacter baylyi ADP1: 9.05 (calculated) [Kalscheuer 2003]; 9.05 (calculated from sequence) [Waeltermann 2007]
Thermal stability in Acinetobacter baylyi ADP1: 4-40 °C (stable) [Stoveken 2005]
Stability in Acinetobacter baylyi ADP1: decrease in activity with buffers such as Tris, Bis-Tris, HEPES, morpholinoethanesulfonic acid [Stoveken 2005]; highly sensitive to proteases, especially to metallorpoteases, proteolysis is inhibited by addition of a cocktail of protease inhibitors including EDTA [Stoveken 2005]
Storage in Acinetobacter baylyi ADP1: -70°C, several months without significant loss of activity [Stoveken 2005]
Cloning in Acinetobacter baylyi ADP1: genes with high homologies to the Acinetobacter sp. ADP1 atfA are identified in the genome databases of several Gram-negative strains, including marine bacteria like Hahella chejuensis, psychrophilic strains like Psychrobacter sp., Polaromonas sp. and Bradyrhizobium japonicum. Ten atfA homologous genes are identified in the genome database of Arabidopsis thaliana [Waeltermann 2007]
Names used in Acinetobacter baylyi ADP1: AtfA [Waeltermann 2007]; wax ester synthases/acyl-CoA:diacylglycerol acyltransferase [Waeltermann 2007]; WS/DGAT [Waeltermann 2007]

Protein in Euglena gracilis: D7PN09 [Teerawanichpan 2010]; A0A1E1GJC5, A0A1E1GJD2 [Tomiyama 2017]
Natural substrates and products in Euglena gracilis: acyl-CoA + a long-chain alcohol -> CoA + a long-chain ester [Tomiyama 2017]
Substrates and products in Euglena gracilis: lauroyl-CoA + tetradecanol -> tetradecyl laurate + CoA [Teerawanichpan 2010]; myristoyl-CoA + (9Z)-hexadec-9-en-1-ol -> (9Z)-hexadec-9-en-1-yl tetradecanoate + CoA [Teerawanichpan 2010]; myristoyl-CoA + dodecan-1-ol -> dodecan-1-yl myristate + CoA [Teerawanichpan 2010]; myristoyl-CoA + hexadecan-1-ol -> hexadecyl myristate + CoA [Teerawanichpan 2010]; myristoyl-CoA + tetradecan-1-ol -> tetradecyl myristate + CoA [Teerawanichpan 2010]; palmitoleoyl-CoA + tetradecanol -> tetradecyl (9Z)-hexadec-9-enoate + CoA (enzyme shows preference towards myristic acid and palmitoleyl-CoA) [Teerawanichpan 2010]; palmitoyl-CoA + tetradecanol -> tetradecyl palmitate + CoA [Teerawanichpan 2010]; isoform WSD2 has a high specificity toward shorter chain length fatty acids and alcohols and readily utilize C14 fatty acid and C14 alcohol as substrates, show low activity with C16 substrates, and almost negligible reaction toward C18 substrates [Tomiyama 2017]; isoform WSD5 has a high specificity toward shorter chain length fatty acids and alcohols and readily utilize C14 fatty acid and C14 alcohol as substrates, show low activity with C16 substrates, and almost negligible reaction toward C18 substrates [Tomiyama 2017]; no activity with stearoyl-CoA and octadecanol as substrates [Tomiyama 2017]; myristoyl-CoA + tetradecanol -> myristyl myristate + CoA (100% conversion efficiency) [Tomiyama 2017]; palmitoyl-CoA + hexadecanol -> palmityl palmitate + CoA (about 25% conversion efficiency compared to myristoyl-CoA plus tetradecanol) [Tomiyama 2017]
Function in Euglena gracilis: evolution (among six possible predicted Euglena WSD orthologues, gene expression analysis and in vivo evaluation for enzyme activity with yeast expressing individual recombinant WSDs indicates that two of them, EgWSD2 and EgWSD5, predominantly function as wax ester synthase. The six WSD isoforms in Euglena gracilis all contain WES and DUF1298 motifs) [Tomiyama 2017]; malfunction (remarkably reduced wax ester contents in EgWSD2/5-double knockdown Euglena gracilis cells treated with anaerobic conditions. The decreased ability to produce wax ester does not affect adaptation of Euglena gracilis to anaerobiosis. Lipid profile analysis suggests an allocation of metabolites to other compounds including triacylglycerol instead of wax esters, lipid profile analyses of EgWSD2/5 double-knockout cells, effect of EgWSD gene silencing on wax ester production, overview. The relative amount of wax esters, including C28, is significantly low in EgWSD2/5 double-KD cells, whereas that of fatty acids does not differ between the silenced cells and mock control cells) [Tomiyama 2017]; metabolism (the enzyme plays a pivotal role in wax ester synthesis) [Tomiyama 2017]; quantitative expression analysis of WS and WSD genes in response to aerobic and anaerobic conditions [Tomiyama 2017]; physiological function (pivotal role of both EgWSD2 and EgWSD5 in wax ester synthesis) [Tomiyama 2017]
Variants in Euglena gracilis: co-expression of fatty acyl-CoA reductase and wax synthase in Saccharomyces cerevisiae results in synthesis of myristyl myristate, myristyl palmitoleate, myristyl palmitate and palmityl myristate when fed with myristic acid [Teerawanichpan 2010]; generation of single EgWSD2 and double knockout EgWSD2/5 mutant cells, phenotypes, overview [Tomiyama 2017]; generation of single EgWSD5 and double knockout EgWSD2/5 mutant cells, phenotypes, overview [Tomiyama 2017]
Subunits in Euglena gracilis: x * 41200, calculated [Teerawanichpan 2010]
Molecular weight in Euglena gracilis: 41200 Da (x * 41200, calculated) [Teerawanichpan 2010]
Cloning in Euglena gracilis: expression in Saccharomyces cerevisiae [Teerawanichpan 2010]; expressed in Saccharomyces cerevisiae strain H1246 [Tomiyama 2017]; gene WSD2, DNA and amino acid sequence determination and analysis, isozyme sequence comparisons and phylogenetic analysis, analysis of the molecular organization of six WSD isoforms in Euglena gracilis, quantitative PCR enzyme expression analysis in wild-type and mutant cells [Tomiyama 2017]; gene WSD5, DNA and amino acid sequence determination and analysis, isozyme sequence comparisons and phylogenetic analysis, analysis of the molecular organization of six WSD isoforms in Euglena gracilis, quantitative PCR enzyme expression analysis in wild-type and mutant cells [Tomiyama 2017]
Names used in Euglena gracilis: EgWSD2 [Tomiyama 2017]; EgWSD5 [Tomiyama 2017]; cf. EC 2.3.1.20 [Tomiyama 2017]; wax ester synthase/diacylglycerol acyltransferase [Tomiyama 2017]; wax ester synthase/diacylglycerol acyltransferase (bifunctional enzyme) [Tomiyama 2017]; WS/DGAT [Tomiyama 2017]; WSD2 (isoform) [Tomiyama 2017]; WSD5 (isoform) [Tomiyama 2017]

Protein in Streptomyces sp. G25: studied in [Roettig 2016]
Natural substrates and products in Streptomyces sp. G25: acyl-CoA + a long-chain alcohol -> CoA + a long-chain ester [Roettig 2016]
Substrates and products in Streptomyces sp. G25: lauroyl-CoA + hexadecanol -> hexadecanyl laurate + CoA (high activity) [Roettig 2016]; lauryl-CoA + 1,2-dipalmitoyl-sn-glycerol -> ? [Roettig 2016]; the purified enzyme AtfG25 shows acyltransferase activity with C12- or C16-acyl-CoA (cf. EC 2.3.1.20), C2 to C18 alcohols (ethanol, butanol, hexanol, octanol, decanol, dodecanol, tetradecanol, hexadecanol, palmitoleyl alcohol, and octadecanol), and dipalmitoyl glycerol. Substrate specificity, overview. The DGAT activity of AtfG25 corresponds to about 70% of itsWS activity [Roettig 2016]; palmitoyl-CoA + 1,2-dipalmitoyl-sn-glycerol -> ? (high activity) [Roettig 2016]; palmitoyl-CoA + 1-hexadecanol -> palmitic acid hexadecyl ester + CoA (highest activity) [Roettig 2016]; palmitoyl-CoA + dodecanol -> dodecyl palmitate + CoA [Roettig 2016]; palmitoyl-CoA + dodecanol -> CoA + dodecyl palmitate [Roettig 2016]; palmitoyl-CoA + hexadecanol -> CoA + hexadecyl palmitate [Roettig 2016]; palmitoyl-CoA + octadecanol -> octadecyl palmitate + CoA (lowest activity) [Roettig 2016]; palmitoyl-CoA + octadecanol -> CoA + octadecyl palmitate [Roettig 2016]; palmitoyl-CoA + palmitoleyl alcohol -> ? [Roettig 2016]; palmitoyl-CoA + tetradecanol -> tetradecyl palmitate + CoA (high activity) [Roettig 2016]; palmitoyl-CoA + tetradecanol -> CoA + tetradecyl palmitate [Roettig 2016]
Function in Streptomyces sp. G25: evolution (distribution of putative WS/DGAT in Streptomyces genomes, overview) [Roettig 2016]; malfunction (the respective gene, atfG25, is inactivated in Streptomyces sp. strain G25, cells of the insertion mutant still exhibit DGAT activity and are able to store TAG, albeit in lower quantities and at lower rates than the wild-type strain) [Roettig 2016]; physiological function (enzyme AtfG25 has an important, but not exclusive, role in triacylglycerol (TAG) biosynthesis in the Streptomyces sp. G25 isolate, suggesting the presence of alternative metabolic pathways for lipid accumulation) [Roettig 2016]
Source tissue in Streptomyces sp. G25: Streptomyces strain G25 can accumulate extraordinarily large amounts of triacylglycerol (TAG) and consists of 64% fatty acids (dry weight) when cultivated with glucose and 50% fatty acids (dry weight) when cultivated with cellobiose [Roettig 2016]
Variants in Streptomyces sp. G25: generation of an atfG25OMEGAApr insertion mutant of Streptomyces sp. G25 [Roettig 2016]
Subunits in Streptomyces sp. G25: x * 48740, calculated from amino acid sequence [Roettig 2016]
pH optimum in Streptomyces sp. G25: 7.4 (assay at) [Roettig 2016]
Temperature optimum in Streptomyces sp. G25: 37 °C (assay at) [Roettig 2016]
pI in Streptomyces sp. G25: 9.53 (calculated from amino acid sequence) [Roettig 2016]
Cloning in Streptomyces sp. G25: expressed in Escherichia coli C41(DE3) cells [Roettig 2016]; gene atfG25, DNA and amino acid sequence determination and analysis, genomic structure, sequence comparisons, recombinant expression of His-tagged enzyme in Escherichia coli strain C41(DE3) [Roettig 2016]
Purification in Streptomyces sp. G25: HisTrap column chromatography and Superdex S200 gel filtration [Roettig 2016]; recombinant His-tagged enzyme from Escherichia coli strain C41(DE3) by ultracentrifugation and nickel affinity chromatography [Roettig 2016]
Names used in Streptomyces sp. G25: ATF [Roettig 2016]; AtfG25 [Roettig 2016]; see also EC 2.3.1.20 [Roettig 2016]; wax ester synthase/acyl CoA:diacylglycerol acyltransferase [Roettig 2016]; wax ester synthase/acyl coenzyme A:diacylglycerol acyltransferase [Roettig 2016]; WS/DGAT [Roettig 2016]

References:
[Kalscheuer 2004] Kalscheuer, R.; Luftmann, H.; Steinbuchel, A. Synthesis of novel lipids in Saccharomyces cerevisiae by heterologous expression of an unspecific bacterial acyltransferase (2004), Appl. Environ. Microbiol., 70, 7119-7125.
[Uthoff 2005] Uthoff, S.; Stoveken, T.; Weber, N.; Vosmann, K.; Klein, E.; Kalscheuer, R.; Steinbuchel, A. Thio wax ester biosynthesis utilizing the unspecific bifunctional wax ester synthase/acyl coenzyme A:diacylglycerol acyltransferase of Acinetobacter sp. strain ADP1 (2005), Appl. Environ. Microbiol., 71, 790-796.
[Stoveken 2005] Stoveken, T.; Kalscheuer, R.; Malkus, U.; Reichelt, R.; Steinbuchel, A. The wax ester synthase/acyl coenzyme A:diacylglycerol acyltransferase from Acinetobacter sp. strain ADP1: characterization of a novel type of acyltransferase (2005), J. Bacteriol., 187, 1369-1376.
[Kalscheuer 2003] Kalscheuer, R.; Steinbuchel, A. A novel bifunctional wax ester synthase/acyl-CoA:diacylglycerol acyltransferase mediates wax ester and triacylglycerol biosynthesis in Acinetobacter calcoaceticus ADP1 (2003), J. Biol. Chem., 278, 8075-8082.
[Cheng 2004] Cheng, J.B.; Russell, D.W. Mammalian wax biosynthesis. II. Expression cloning of wax synthase cDNAs encoding a member of the acyltransferase enzyme family (2004), J. Biol. Chem., 279, 37798-37807.
[Kalscheuer 2006] Kalscheuer, R.; Stoeveken, T.; Luftmann, H.; Malkus, U.; Reichelt, R.; Steinbuechel, A. Neutral lipid biosynthesis in engineered Escherichia coli: jojoba oil-like wax esters and fatty acid butyl esters (2006), Appl. Environ. Microbiol., 72, 1373-1379.
[Waeltermann 2007] Waeltermann, M.; Stoeveken, T.; Steinbuechel, A. Key enzymes for biosynthesis of neutral lipid storage compounds in prokaryotes: Properties, function and occurrence of wax ester synthases/acyl-CoA:diacylglycerol acyltransferases (2007), Biochimie, 89, 230-242.
[Yen 2005b] Yen, C.L.; Monetti, M.; Burri, B.J.; Farese, R.V. The triacylglycerol synthesis enzyme DGAT1 also catalyzes the synthesis of diacylglycerols, waxes, and retinyl esters (2005), J. Lipid Res., 46, 1502-1511.
[Holmes 2010] Holmes, R. Comparative genomics and proteomics of vertebrate diacylglycerol acyltransferase (DGAT), acyl CoA wax alcohol acyltransferase (AWAT) and monoacylglycerol acyltransferase (MGAT) (2010), Comp. Biochem. Physiol. D, 5, 45-54.
[Stöveken 2009] Stöveken, T.; Kalscheuer, R.; Steinbüchel, A. Both histidine residues of the conserved HHXXXDG motif are essential for wax ester synthase/acyl-CoA:diacylglycerol acyltransferase catalysis (2009), Eur. J. Lipid Sci. Technol., 111, 112-119.
[Barney 2012] Barney, B.M.; Wahlen, B.D.; Garner, E.; Wei, J.; Seefeldt, L.C. Differences in substrate specificities of five bacterial wax ester synthases (2012), Appl. Environ. Microbiol., 78, 5734-5745.
[Teerawanichpan 2010] Teerawanichpan, P.; Qiu, X. Fatty acyl-CoA reductase and wax synthase from Euglena gracilis in the biosynthesis of medium-chain wax esters (2010), Lipids, 45, 263-273.
[Miklaszewska 2013] Miklaszewska, M.; Kawinski, A.; Banas, A. Detailed characterization of the substrate specificity of mouse wax synthase (2013), Acta Biochim. Pol., 60, 209-215.
[Barney 2013] Barney, B.; Mann, R.; Ohlert, J. Identification of a residue affecting fatty alcohol selectivity in wax ester synthase (2013), Appl. Environ. Microbiol., 79, 396-399.
[Kawelke 2015] Kawelke, S.; Feussner, I. Two predicted transmembrane domains exclude very long chain fatty acyl-CoAs from the active site of mouse wax synthase (2015), PLoS ONE, 10, e0145797.
[Roettig 2016] Roettig, A.; Strittmatter, C.S.; Schauer, J.; Hiessl, S.; Poehlein, A.; Daniel, R.; Steinbuechel, A. Role of wax ester synthase/acyl coenzyme A diacylglycerol acyltransferase in oleaginous Streptomyces sp. strain G25 (2016), Appl. Environ. Microbiol., 82, 5969-5981 .
[Yu 2018] Yu, D.; Hornung, E.; Iven, T.; Feussner, I. High-level accumulation of oleyl oleate in plant seed oil by abundant supply of oleic acid substrates to efficient wax ester synthesis enzymes (2018), Biotechnol. Biofuels, 11, 53 .
[Arne 2017] Arne, J.M.; Widjaja-Adhi, M.A.; Hughes, T.; Huynh, K.W.; Silvaroli, J.A.; Chelstowska, S.; Moiseenkova-Bell, V.Y.; Golczak, M. Allosteric modulation of the substrate specificity of acyl-CoA wax alcohol acyltransferase 2 (2017), J. Lipid Res., 58, 719-730 .
[Tomiyama 2017] Tomiyama, T.; Kurihara, K.; Ogawa, T.; Maruta, T.; Ogawa, T.; Ohta, D.; Sawa, Y.; Ishikawa, T. Wax ester synthase/diacylglycerol acyltransferase isoenzymes play a pivotal role in wax ester biosynthesis in Euglena gracilis (2017), Sci. Rep., 7, 13504 .
[Widjaja-Adhi 2022] Widjaja-Adhi, M.A.K.; Kolesnikov, A.V.; Vasudevan, S.; Park, P.S.; Kefalov, V.J.; Golczak, M. Acyl-CoA wax alcohol acyltransferase 2 modulates the cone visual cycle in mouse retina (2022), FASEB J., 36, e22390.